Pathway figure: Interaction between Melatonin and NO: Action Mechanisms, Main Targets, and Putative Roles of the Emerging Molecule NOmela
Paper: Interaction between Melatonin and NO: Action Mechanisms, Main Targets, and Putative Roles of the Emerging Molecule NOmela. Sara E. Martínez-Lorente, et al. Int J Mol Sci. 2022 Jun;23(12):6646. PMC9223470, F1

Caption: Melatonin (A) and NO (B) biosynthetic pathways. The figure shows the specific points in the melatonin biosynthetic pathway that NO is able to regulate, and vice versa, through the modification of key enzymes within each pathway.
